UDP-3-O-acylglucosamine N-acyltransferase (gene LPXD, UniProt A7GYD3, HMDBP13853)

Organism: Campylobacter curvus 525.92
EC: 2.3.1.191
Specific function: Catalyzes the N-acylation of UDP-3-O-acylglucosamine using 3-hydroxyacyl-ACP as the acyl donor. Is involved in the biosynthesis of lipid A, a phosphorylated glycolipid that anchors the lipopolysaccharide to the outer membrane of the cell.
Domains: Hexapep; (PF00132), LpxD (PF04613)

Associated metabolites:
Lipopolysaccharide

Pathways:
Lipopolysaccharide biosynthesis (map00540); LPS lipid A biosynthesis

Gene Ontology:
Biological process: lipid A biosynthetic process
Molecular function: N-acyltransferase activity